Organism: Rattus norvegicus
Source: CORUM 5.0

Subunits:
- Adora2a
- Fgfr1

Complex: Adora2a-Fgfr1 complex